Organism: Lactobacillus johnsonii NCC 533
Source: RegPrecise 3
Regulator type: RNA regulatory element
Size: 6 genes in 2 operons
Method: comparative genomics reconstruction; positions are relative to the first gene's start codon

Regulated operons:
Operon hisS-aspS
  Element: GGAATTATCGATGAC... at -222 (score 40.3)
  hisS (LJ1392): Histidyl-tRNA synthetase (EC 6.1.1.21)
  aspS (LJ1391): Aspartyl-tRNA synthetase (EC 6.1.1.12)
Operon glnQ-glnH-glnM-glnP
  Element: AAAAAGCGATAAAAA... at -386 (score 84.7)
  glnQ (LJ0753): ABC-type polar amino acid transport system, ATPase component
  glnH (LJ0754): glutamine ABC transporter solute-binding component
  glnM (LJ0755): glutamine ABC transporter permease component
  glnP (LJ0756): glutamine ABC transporter permease component

Regulon: T-box(Asp) regulon
Biological process: Amino acid metabolism
Effector: Asp-tRNA
Regulator family: RF00230
Regulog: T-box(Asp) - Lactobacillaceae
